pancreatic endopeptidase E
EC 3.4.21.70
Class: Hydrolases > Acting on peptide bonds (peptidases) > Serine endopeptidases
Also called: cholesterol-binding proteinase; proteinase E; cholesterol-binding serine proteinase; pancreatic protease E; pancreatic proteinase E; cholesterol-binding pancreatic proteinase; CBPP; pancreas E proteinase

Reaction:
Preferential cleavage: Ala!. Does not hydrolyse elastin

Comment:
A peptidase of family S1 (trypsin family) from pancreatic juice. Unlike elastases, has an acidic pI. Binds cholesterol

Orthologs:
pancreatic endopeptidase E (CELA3, K01345): human CELA3A, CELA3B

History:
EC 3.4.21.70 created 1992

References:
Mallory PA and Travis J. Human pancreatic enzymes: purification and characterization of a nonelastolytic enzyme, protease E. resembling elastase. Biochemistry 14:722-30 (1975) PMID:234742
Shen WF et al. Primary structure of human pancreatic protease E determined by sequence analysis of the cloned mRNA. Biochemistry 26:3447-52 (1987) PMID:3477287
